SO3277 regulon
Shewanella pealeana ATCC 700345, RegPrecise 3

Biological process: Multidrug resistance
Regulator family: TetR
Regulator locus tag: Spea_1326
Regulog: SO3277 - Shewanellaceae
Regulator type: Transcription factor
Regulation mode: repressor
Size: 3 genes in 2 operons
Method: comparative genomics reconstruction; positions are relative to the first gene's start codon

Regulated operons:
Operon SO3277
  Sites: GCTGGACTGTCTAGTCTAGT at -130 (score 6); ACTAGACTGTCCAGTCTAGT at -102 (score 7)
  SO3277 (Spea_1326): Transcriptional regulator, TetR family
Operon SO3278-SO3279
  Sites: ACTAGACTGGACAGTCTAGT at -104 (score 7); ACTAGACTAGACAGTCCAGC at -76 (score 6)
  SO3278 (Spea_1325): RND family efflux transporter MFP subunit
  SO3279 (Spea_1324): acriflavine/multidrug efflux protein, AcrB/AcrD/AcrF family
